# ATG12/5/16L1
Type: complex
Organism: Homo sapiens
Identifier: SIGNOR-C109
Members: ATG12, ATG16L1, ATG5

Curated causal relations that act on it:
- ATG10 (Ubiquitin-like-conjugating enzyme ATG10) up-regulates ATG12/5/16L1 (complex) by binding.
  Evidence (PMID 18704115; Homo sapiens): Analogous to ubiquitination, atg12 is conjugated to atg5 by atg7--an e1-like protein--and atg10--an e2-like protein.
- ATG12 (Ubiquitin-like protein ATG12) is a component of ATG12/5/16L1 (complex).
  Evidence (PMID 18321988; Homo sapiens, HEK-293 cell): Atg12 is conjugated to atg5 and forms an approximately 800-kda protein complex with atg16l (referred to as atg16l complex).
- ATG16L1 (Autophagy-related protein 16-1) is a component of ATG12/5/16L1 (complex).
  Evidence (PMID 18321988; Homo sapiens, HEK-293 cell): Atg12 is conjugated to atg5 and forms an approximately 800-kda protein complex with atg16l (referred to as atg16l complex).
- ATG5 (Autophagy protein 5) is a component of ATG12/5/16L1 (complex).
  Evidence (PMID 18321988; Homo sapiens, HEK-293 cell): Atg12 is conjugated to atg5 and forms an approximately 800-kda protein complex with atg16l (referred to as atg16l complex).